Polq (MGI:MGI:2155399)
GO-CAM causal activity model. Organism: Mus musculus.

Annotated activities:
- Polq acts causally upstream of or within DNA repair [PMID 12663541]